Interferon synthesis and signaling pathways
hrHPV E5 oncoprotein: immune evasion and related immunotherapies. Antonio Carlos de Freitas, et al. J Exp Clin Cancer Res. 2017;36:71. PMC5445378, F3

Interferon synthesis and signaling pathways. Interferons are crucial molecules for creating antiviral status. E5 stimulates IFN synthesis through activation of NF-κB signalling pathway and IRF-1 protein. (1) PRR/MAVS (Mitochondrial antiviral signaling) activates IKK that liberates NF-κB. (2) NF-κB, IRF-3 and ATF-2/c-Jun form a transcriptional complex that recruits the (3) CPB/P300 enhancer to IFN-β promoter. (4) This complex (along with IRF-1) binds to (5) particular DNA regions (PRDI, PRDII and PRDIV) which results in (6) IFN-β gene transcription. In IFN-independent way, (7) viral dsRNA induces (8) PKR-IRF3 signalling. The produced IFNs exert their activities in keratinocytes by (9) interacting with specific IFN-type receptor and (10) triggering JAK/STAT signalling pathways. IFN-α, IFN-β and IFN-λ interact with receptors associated with JAK1 and Tyk2 tyrosine kinases which induce the activation and dimer formation of the transcriptional factor STAT1/STAT2 by phosphorylation. This dimer forms a complex with IFN-stimulatory gene factor- 3γ (ISGF-3γ), also called IFN regulatory factor-9 (IRF-9) or P48, which bind to the ISRE sequence of DNA. In turn, IFN-γ binds to receptors associated with Jak1 and Jak2 tyrosine kinases that induce the formation of the Stat1/Stat1 homodimer. Finally, (11) the binding of transcription factors to specific responsive elements (i.e. ISRE and GAS) of DNA leads to (12) ISGs expression []. This IFN-induced activities create an antiviral state which leads to the destruction of infected cells with episomal HPV [], whereas cells with integrated viral DNA can survive and transcription of E6-E7 oncogenes are no longer regulated by E2 leading to persistent infection and cancer formation []

Text mining of the figure suggests these Homo sapiens genes: ATF2, IRF3, STAT1, STAT2, TYK2, IFNAR1, IFNGR1, IFNGR2
